Organism: Thermosynechococcus vestitus (strain NIES-2133 / IAM M-273 / BP-1)

Sub-pathway: D-fructose 6-phosphate from N-acetylneuraminate
Step 3 of 5: N-acetylmannosamine-6-phosphate 2-epimerase, gene nanE (tlr2260), UniProt Q8DGQ5, EC 5.1.3.9
  an N-acyl-D-mannosamine 6-phosphate => an N-acyl-D-glucosamine 6-phosphate [RHEA:23932]
  aldehydo-N-acetyl-D-mannosamine 6-phosphate => N-acetyl-D-glucosamine 6-phosphate [RHEA:25257]
  Evidence for the pathway: by sequence model

Pathway: N-acetylneuraminate degradation (amino-sugar metabolism) in Thermosynechococcus vestitus (strain NIES-2133 / IAM M-273 / BP-1).
